# TPT1
Organism: Homo sapiens
Identifier: P13693
Protein name: Translationally-controlled tumor protein

Regulation collected from pathway and interaction resources:
1. PLK1 (Serine/threonine-protein kinase PLK1) inhibits (majority of sources) or activates TPT1 [HPRD, HPRD-phos, NCI-PID, PhosphoNetworks, PhosphoPoint, PhosphoSite, RLIMS-P, SIGNOR, Sparser, Wang, dbPTM, iPTMnet, phosphoELM; PMID 12167714, 17287340, 18669648, 20068231, 25779659, 26597303, 29719201, 34472703, 21187478, 32232973]
2. Signalling regulators without a cited paper, each inhibits TPT1: SERPINE1 [Wang]
3. AR (Androgen receptor) regulates transcription of TPT1 [HTRIdb; PMID 20610535]
4. CREB1 (Cyclic AMP-responsive element-binding protein 1) induces transcription of TPT1 [ExTRI, NTNU.Curated; PMID 16859841]
5. FOXP3 (Forkhead box protein P3) regulates transcription of TPT1 [HTRIdb; PMID 20554955]
6. VDR (Vitamin D3 receptor) induces transcription of TPT1 [GEREDB, TRRUST, DoRothEA confidence D; PMID 19815065]
7. hsa-miR-145 targets the mRNA of TPT1 [miRTarBase; PMID 35371310]
8. Small molecules without a cited paper, each acts on TPT1: 3385 [CancerDrugsDB]
9. Phosphorylation at Ser46 by PLK1 [HPRD, KEA, NCI-PID, PhosphoNetworks, PhosphoSite, RLIMS-P, SIGNOR, Sparser, dbPTM, phosphoELM; PMID 12167714, 17287340, 18669648, 20068231, 21187478, 32232973]
10. Phosphorylation at Ser64 by PLK1 [HPRD, KEA, NCI-PID, PhosphoNetworks, SIGNOR, Sparser, dbPTM, phosphoELM; PMID 12167714]
11. Binding partners, no direction known: ATP1A1 [HINT, HPRD, InnateDB, SPIKE; PMID 15383549, 16730713, 21278788]; EEF1A1 [HINT, HPRD, InnateDB; PMID 14623968, 27607350]; EEF1B2 [HINT, InnateDB; PMID 14623968, 25635048]; IKBKG [InnateDB, Lit-BM-17; PMID 20098747]; SNX6 [HPRD, InnateDB, SPIKE; PMID 16730713, 16713569]; TP53 [HINT, IntAct, Lit-BM-17; PMID 21081126, 22451927, 22157679]; TPT1 [HINT, HPRD; PMID 11368327, 12149273, 18274553, 19570981, 26813996, 29216544]; TSC22D1 [DOMINO, Lit-BM-17, SPIKE; PMID 18325344]; VHL [HINT, SPIKE; PMID 17353931, 23387829, 17145710]; XRCC6 [HINT, IntAct; PMID 22451927, 27607350]

Intercellular roles and location: ecm, extracellular, intracellular